RHEA:39999: a sphingoid 1-phosphate = a fatty aldehyde + phosphoethanolamine

Left side:
- a sphingoid 1-phosphate [sphingoid 1-phosphate(1−)]: CHEBI:76941; formula C3H8NO5PR, charge -1; SMILES *[C@@H](O)[C@@H]([NH3+])COP(=O)([O-])[O-]
Right side:
- a fatty aldehyde [fatty aldehyde]: CHEBI:35746; formula CHOR, charge 0; SMILES *C=O
- phosphoethanolamine [O-phosphonatoethanaminium(1−)]: CHEBI:58190; formula C2H7NO4P, charge -1; SMILES [NH3+]CCOP(=O)([O-])[O-]
Reaction SMILES (left to right): *[C@@H](O)[C@@H]([NH3+])COP(=O)([O-])[O-]>>*C([H])=O.[NH3+]CCOP(=O)([O-])[O-]
Status: approved, chemically balanced.
General form of 7 reaction(s):
- sphinganine 1-phosphate = hexadecanal + phosphoethanolamine (RHEA:18593)
- sphing-4-enine 1-phosphate = (2E)-hexadecenal + phosphoethanolamine (RHEA:33507)
- 4-hydroxyeicosasphinganine 1-phosphate = 2-hydroxyoctadecanal + phosphoethanolamine (RHEA:33715)
- 15-methylhexadecasphing-4-enine 1-phosphate = (2E)-13-methyltetradecenal + phosphoethanolamine (RHEA:34719)
- 15-methylhexadecasphinganine 1-phosphate = 13-methyltetradecanal + phosphoethanolamine (RHEA:34743)
- (4R)-hydroxysphinganine 1-phosphate = (2R)-hydroxyhexadecanal + phosphoethanolamine (RHEA:55208)
- sphinga-4E,14Z-dienine-1-phosphate = (2E,12Z)-hexadecadienal + phosphoethanolamine (RHEA:63964)

Literature: PMID:9334171, PMID:31916624
